Reaction catalysed:
- gamma-L-glutamyl-[BtrI ACP] + H(+) = 4-aminobutanoyl-[BtrI ACP] + CO2
Rhea reactions: gamma-L-glutamyl-[BtrI ACP] + H(+) = 4-aminobutanoyl-[BtrI ACP] + CO2 (RHEA:53956)
Cofactors recorded on its proteins: pyridoxal 5'-phosphate (1)
Pathways recorded on its proteins:
- Antibiotic biosynthesis; butirosin biosynthesis (1)

Swiss-Prot proteins (1 in 1 organisms):
- Niallia circulans (Bacillus circulans): btrK (Q2L4H3)

This is EC 4.1.1.95, L-glutamyl-[BtrI acyl-carrier protein] decarboxylase.
Class: Lyases (EC 4.-.-.-) > Carbon-carbon lyases (EC 4.1.-.-) > Carboxy-lyases (EC 4.1.1.-)
Comments:
- Catalyzes a step in the biosynthesis of the side chain of the aminoglycoside antibiotics of the butirosin family.
- Has very low activity with substrates not bound to an acyl-carrier protein.
